MNXR166693: abscisate beta-glucosyltransferase

Reaction: UDP + beta-D-glucopyranosyl trans-(+)-abscisate = UDP-alpha-D-glucose + 2-trans-(+)-abscisate
Mass and charge balanced.
Compounds:
- UDP (MNXM1102128; chebi:58223), C9H11N2O12P2, charge -3, SMILES O=C1C=CN([C@@H]2O[C@H](COP(=O)([O-])OP(=O)([O-])[O-])[C@@H](O)[C@H]2O)C(=O)N1
- beta-D-glucopyranosyl trans-(+)-abscisate (MNXM31727; chebi:62437), C21H30O9, charge 0, SMILES CC1=CC(=O)CC(C)(C)[C@@]1(O)/C=C/C(C)=C/C(=O)O[C@@H]1O[C@H](CO)[C@@H](O)[C@H](O)[C@H]1O
- UDP-alpha-D-glucose (MNXM1364019; chebi:58885), C15H22N2O17P2, charge -2, SMILES O=C1C=CN([C@@H]2O[C@H](COP(=O)([O-])OP(=O)([O-])O[C@H]3O[C@H](CO)[C@@H](O)[C@H](O)[C@H]3O)[C@@H](O)[C@H]2O)C(=O)N1
- 2-trans-(+)-abscisate (MNXM725932; chebi:62421), C15H19O4, charge -1, SMILES CC1=CC(=O)CC(C)(C)[C@@]1(O)/C=C/C(C)=C/C(=O)[O-]
EC numbers: 2.4.1.263 (abscisate beta-glucosyltransferase)

The same reaction in each source database:
- Rhea 31027: 2-trans-(+)-abscisate + UDP-alpha-D-glucose = beta-D-glucopyranosyl trans-(+)-abscisate + UDP
